Koduru2022 - Lactobacillus salivarius ATCC 11741 (BioModels MODEL2210190008): Exchange
Organism: Ligilactobacillus salivarius DSM 20555 = ATCC 11741
136 reactions.

1. biomass equation LPL specific
   1.8997 Carbohydrate + 0.03176 DNA + 6.722e-05 LTA + 3.4043 Protein + 0.15068 RNA + 39.12 ATP + 1e-05 Biotin + 1.8e-05 Cardiolipin + 0.0002 CoA + 39.1 H2O + 0.000164 1 lysyl phosphatidyl glycerol + 0.0002 NAD+ + 0.14313 peptido_LSA + 0.000625 phosphatydiylglycerol + 1e-05 5,6,7,8-Tetrahydrofolate + 1e-05 Thiamine diphosphate + 0.0002 Undecaprenyl diphosphate -> 39.1 ADP + 39.1 H+ + 39.1 Phosphate  (cytoplasm)

Boundary reactions, extracellular, leaves the system: (2-Aminoethyl)phosphonate; L-2-hydroxyisocaproate; 2-methyl butanoic acid; 2-Methylbutanal; 2-methylbutanol; 2-methylpropanoic acid; (R)-3-(4-Hydroxyphenyl)lactate; 3-methylbutanoic acid; 3-methylbutanal; 3-methylbutanol; 4-Aminobutanoate; Acetate; Acetaldehyde; N-Acetyl-D-galactosamine; N-Acetyl-D-glucosamine; (R)-Acetoin; (R,R)-2,3-Butanediol; Benzaldehyde; Choline; Citrate; CO2; Dihydroxyacetone; Diacetyl; Deoxyribose; Ethanol; Formate; L-Fucose; Galactitol; D-Gluconate; Glycine betaine; Glycolate; Histamine; imidazole lactate; Indolelactate; D-Lactate; L-Lactate; L-Malate; Melibiose; Methional; Mn2+; D-Mannitol; Sodium; Nitrite; O2; Phenylacetaldehyde; Phenylethyl alcohol; Phenol; Phenyl lactate; Putrescine; Pyruvate; D-Sorbitol; Spermidine; Succinate; Trehalose; L-Arabinose; cellobiose; D-Fructose; D-Galactose; Glycerol; Lactose; Maltose; D-Mannose; D-Ribose; Sucrose; D-Xylose; 4-Aminobenzoate; Adenine; Cytosine; Deoxycytidine; Guanine; Hypoxanthine; Inosine; Orotate; Thymidine; Uracil; Xanthine; Pyridoxal; L-Ornithine; Magnesium; Propionate (n-C3:0); Chtn c; Hydrogen peroxide; Stachyose; Galactosylglycerol; 1 alpha D Galactosyl myo inositol; Epimelibiose; Starch; Kestose (2 fru, 1 glc inulin-type fructo-oligosaccharide); Raffinose; D-Alanine; Methanethiol; Glycolaldehyde; Diphosphate; D-Serine; D-Glucosamine; Mannotriose (beta-1,4); L-Rhamnose.

Boundary reactions, extracellular, both ways: H+; H2O; Ammonium; Nitrate; Phosphate; Sulfate; D-Glucose; L-Alanine; L-Arginine; L-Asparagine; L-Aspartate; L-Cysteine; L-Glutamine; L-Glutamate; Glycine; L-Histidine; L-Isoleucine; L-Leucine; L-Lysine; L-Methionine; L-Phenylalanine; L-Proline; L-Serine; L-Threonine; L-Tryptophan; L-Tyrosine; L-Valine; Biotin; Folate; Nicotinate; (R)-Pantothenate; Pyridoxamine; Pyridoxine; Riboflavin; Thiamin; Zinc; Fe2+.

Boundary reactions, cytoplasm, leaves the system: 4,5-dihydroxy-2,3-pentanedione.